A KEGG ortholog group

Diseases:
  Autosomal recessive spinocerebellar ataxias (H01891)

Functional classification:
  KEGG Orthology (KO) > Brite Hierarchies > Protein families: metabolism > Protein kinases
  KEGG Orthology (KO) > Brite Hierarchies > Protein families: genetic information processing > Transfer RNA biogenesis
  Protein kinases > Serine/threonine kinases: Other > SCY1 family [OT]
  Transfer RNA biogenesis > Eukaryotic type > tRNA transport factors > tRNA export factors

This ortholog is SCY1-like protein 1.
KEGG ortholog K08876
Symbol: SCYL1

Genes in model organisms:
  Homo sapiens (human): SCYL1
  Mus musculus (house mouse): Scyl1
  Drosophila melanogaster (fruit fly): yata
  Caenorhabditis elegans (nematode): scyl-1
  Saccharomyces cerevisiae (budding yeast): CEX1
  Arabidopsis thaliana (thale cress): CTEXP
  Rattus norvegicus (rat): Scyl1
  Danio rerio (zebrafish): scyl1
  Schizosaccharomyces pombe (fission yeast): ppk3
  Oryza sativa japonica (Japanese rice): 4327606

References:
  Chafe SC and Mangroo D. Scyl1 facilitates nuclear tRNA export in mammalian cells by acting at the nuclear pore complex. Mol Biol Cell 21:2483-99 (2010) doi:10.1091/mbc.E10-03-0176
  Burman JL et al. Scyl1, mutated in a recessive form of spinocerebellar neurodegeneration, regulates COPI-mediated retrograde traffic. J Biol Chem 283:22774-86 (2008) doi:10.1074/jbc.M801869200
